# yqjL

Organism: Bacillus subtilis 168
Source: DBTBS 4.1

Genes
Genes Synonyms Direction Genome position Function COG ID
yqjL
+ 2476969..2477730 COG2267I

Operon evidence: Northern blotting; downstream gene is on the opposite strand
Reference: BSORF

Promoters

Binding factor Regulation Location Absolute position Binding seq.(cis-element) Experimental evidence
SigM Promoter ND ND ND Cao M, et al. (2005): RG DB
Cao M, et al. (2002): AR
SigW Promoter ND 2476904..2476941 TTAGAGAAACGATCGGCTAAGGTTCTCCGTCTCCCTAG Cao M, et al. (2002): RO
Cao M, et al. (2002): AR
SigX Promoter ND 2476904..2476941 TTAGAGAAACGATCGGCTAAGGTTCTCCGTCTCCCTAG Cao M, et al. (2002): ROMA
Cao M, et al. (2002): AR

Terminator

Terminator sequence Absolute position Position from stop codon Free energy [kcal/mol] Downstream of
AGACCGGGCCGTAAGGGATTCCCGGTCTTTTATATTATTTTGT
     >>>>>>>>>>>    <<<<<<<<
2477745..2477767
15..37
-8.7
yqjL
